Sarafloxacin (INN)
KEGG drug D08506

Properties:
  Formula: C20H17F2N3O3
  Exact mass: 385.1238
  Mol weight: 385.36

Efficacy:
  Antibacterial, Nucleic acid biosynthesis inhibitor

Comment:
  Fluoroquinolones
